Pathway figure: Mechanisms by which rotaviruses cause diarrhea
Paper: Rotaviruses: from pathogenesis to vaccination. Harry B. Greenberg, et al. Gastroenterology. ;136(6):1939-1951. PMC3690811, Figure 3

Caption: Mechanisms by which rotaviruses cause diarrhea. A). Events that occur following rotavirus infection of enterocytes are shown in order from left to right. Not all events are shown in each cell. 1) Infection of the initial cell by luminal virus leads to virus entry, uncoating, transcription, translation of viral proteins, formation of viroplasms (Vi), and apical release of virus and viral protein. Nonstructural protein 4 (NSP4, red triangle) and virus particles are released by a nonclassical secretory pathway. Intracellular NSP4 also induces the release of Ca2+, from internal stores, primarily the endoplasmic reticulum, leading to increasing intracellular calcium [Ca2+]i. 2) Another outcome can result from a cell being infected with virus. NSP4 produced by the infection disrupts tight junctions, allowing paracellular flow of water and electrolytes (blue arrow). 3) NSP4 released from previously infected cells binds to a specific receptor and triggers a signaling cascade through phospholipase C (PLC) and inositol phosphatase (IP)3 that results in release of Ca2+ and an increase in [Ca2+]i. Intracellular expression of NSP4 increases [Ca2+]i through a PLC-independent mechanism. The increase in [Ca2+]i also disrupts the microvillar cytoskeleton. 4) A crypt cell (brown) can be acted on directly by NSP4 or NSP4 can stimulate the enteric nervous system (ENS), which in turn signals an increase in [Ca2+]i that induces Cl− secretion. Panel B shows the normal architecture of the small intestine, without the circulatory system shown. This panel shows the ENS and its ganglia in the different submucosal levels. Panel C shows a reflex arc in the ENS that can receive signals from the villus epithelium and activate the crypt epithelium. Inset 1 shows a whole-mount of an adult mouse small intestinal villus, stained with antibody to the gene product 9.5 neuroendocrine marker to reveal the rich innervation (yellow). Inset 2 shows that infected villus enterocytes can stimulate the ENS by the basolateral release of NSP4 or other effector molecules. The integrin α2β1 can bind NSP4 and elicit diarrhea in neonatal mice. Adapted with permission from Ramig, 2004.
